Kinetic measurements of one enzymatic reaction
Escherichia coli: aspartate kinase (EC 2.7.2.4), lysC (P08660). Source: A generic HTS assay for kinase screening: Validation for the isolation of an engineered malate kinase (PMID 29462203).
  forward direction
  values for mutant V115A E119S His6-tag, pH 7.5, 30.0 °C: Km(L-Malate) 0.0095 M, Km(ATP) 0.00041 M, kcat(L-Malate) 4.96 s^-1, kcat/Km(L-Malate) 520 M^-1 s^-1
  values for mutant V115A E119C His6-tag, pH 7.5, 30.0 °C: Km(L-Malate) 0.01029 M, Km(ATP) 0.00035 M, kcat(L-Malate) 5.5 s^-1, kcat/Km(L-Malate) 530 M^-1 s^-1
  values for mutant E119S E434V His6-tag, pH 7.5, 30.0 °C: Km(L-Malate) 0.01311 M, kcat(L-Malate) 1.59 s^-1, kcat/Km(L-Malate) 120 M^-1 s^-1
  values for mutant V115A E119S E434V His6-tag, pH 7.5, 30.0 °C: Km(ATP) 0.0006748 M

Reaction: ATP + L-Malate <-> ADP + 4-Phospho-L-malate (SABIO-RK)